MNXR162025: Phospholipid: diacylglycerol acyltransferase (16:0/16:1(9Z)/16:0)

Reaction: 1,2-Diacyl-sn-glycerol(16:0/16:1(9Z)) (MNXM1091511) + Phosphatidylethanolamine(22:6(4Z,7Z,10Z,13Z,16Z,19Z)/16:0) (MNXM1093912) = 1-22:6(4Z,7Z,10Z,13Z,16Z,19Z)-2-lysophosphatidylethanolamine (MNXM1091658) + Triacylglycerol (16:0/16:1(9Z)/16:0) (MNXM1094176)
Not balanced or not checked.
Compounds:
- 1,2-Diacyl-sn-glycerol(16:0/16:1(9Z)) (MNXM1091511; biggM:12dgr1601619Z)
- Phosphatidylethanolamine(22:6(4Z,7Z,10Z,13Z,16Z,19Z)/16:0) (MNXM1093912; biggM:pe226n3160)
- 1-22:6(4Z,7Z,10Z,13Z,16Z,19Z)-2-lysophosphatidylethanolamine (MNXM1091658; biggM:1agpe226)
- Triacylglycerol (16:0/16:1(9Z)/16:0) (MNXM1094176; biggM:tag1601619Z160)

The same reaction in each source database:
- BiGG PLDAGAT_PALM_HDE_PALM_PE_15_c (Phospholipid: diacylglycerol acyltransferase (16:0/16:1(9Z)/16:0)): 1-22:6(4Z,7Z,10Z,13Z,16Z,19Z)-2-lysophosphatidylethanolamine + Triacylglycerol (16:0/16:1(9Z)/16:0) = 1,2-Diacyl-sn-glycerol(16:0/16:1(9Z)) + Phosphatidylethanolamine(22:6(4Z,7Z,10Z,13Z,16Z,19Z)/16:0)
